Curated chemical-gene interactions, Comparative Toxicogenomics Database
Organism: Rattus norvegicus

Interactions in context:
- the compound binds to and results in increased activity of TRPV1 protein (PMID 16926503)

Compound: N-(4-hydroxy-3-methoxybenzyl)-7-hydroxy-8-methyl-5-nonenamide (MeSH C514762)
